SCF E3 ubiquitin ligase complex, FBXO7 variant
Organism: Homo sapiens
Complex Portal accession: CPX-7906
Also called: SCF-FBXO7 complex; CRL1-FBXO7 complex; SCF-FBX7 complex
Assembly: Heterotetramer

E3 ubiquitin ligase which catalyzes the transfer of ubiquitin from an E2 enzyme to a substrate bound to a substrate receptor by promoting the formation of an isopeptide bond between the Ub carboxy-terminus and specific lysine side chains on the substrate. SCF-FBXO7 target proteins include the potential cell cycle regulator DLGAP5 (Q15398), the E3 ubiquitin-protein ligase BIRC2 (Q13490) and TRAF2 (Q12933) thus influencing NF-kappa-B signaling.

Properties: The cullin protein (CUL1) acts as an assembly factor that provides a scaffold for assembly of a RING box-domain protein (RBX1), the adaptor protein (SKP1) and a substrate receptor. CUL1 consists of an N-terminal helical region that adopts a long stalk-like structure and binds the SKP1-F box protein, and a C-terminal globular domain that binds RBX1. CUL1 binds the SKP1-F box protein complex through the N-terminal portion of its first cullin repeat interacting with both SKP1 and the F-box motif

Gene Ontology: SCF ubiquitin ligase complex (GO:0019005); SCF-dependent proteasomal ubiquitin-dependent protein catabolic process (GO:0031146); ubiquitin binding (GO:0043130); ubiquitin protein ligase activity (GO:0061630)

Components:
RBX1 (E3 ubiquitin-protein ligase RBX1, UniProt P62877), 1 copy
SKP1 (S-phase kinase-associated protein 1, UniProt P63208), 1 copy
CUL1 (Cullin-1, UniProt Q13616), 1 copy
FBXO7 (F-box only protein 7, UniProt Q9Y3I1), 1 copy

EC: 2.3.2.27
PDB structures: 1LDJ
Evidence: biological system reconstruction evidence based on inference from background scientific knowledge used in manual assertion (ECO:0005547)
References: PMID 36261086, PMID 34445249, PMID 15520277